# comEA to comEC operon

Organism: Bacillus subtilis 168
Source: SubtiWiki

Genes in order:
1. comEA (BSU_25590): membrane DNA receptor
2. comEB (BSU_25580): dCMP deaminase
3. comEC (BSU_25570): DNA channel

Activated by: comK
Unknown: comn
Sigma factor: sigA
